Pathway figure: Drosophila as a Model Organism to Study Basic Mechanisms of Longevity
Paper: Drosophila as a Model Organism to Study Basic Mechanisms of Longevity. Anna A. Ogienko, et al. Int J Mol Sci. 2022 Oct;23(19):11244. PMC9569508, F4
Candidate Drosophila melanogaster genes, from OCR of the figure and alias matching: ind, Dredd, Diap2, imd, en, tak, kk, key, nub, akirin, eff, ben, Rel, Gen, casp, Fadd, cact
Candidate Homo sapiens genes, from OCR of the figure and alias matching: REL, FADD, TAL1
Candidate Mus musculus genes, from OCR of the figure and alias matching: Rel, Fadd, Tol1, Tal1

Caption: Drosophila NF-κB pathway, a simplified schematic representation. The Imd and Toll pathways are shown on the left and right, respectively. Upon infection with Gram-negative bacteria, the Imd pathway is activated through direct recognition of Gram-negative bacterial PGN by PGRP-LC at the cell surface. This creates a transient signaling platform resulting also in the transcription activation of genes encoding AMPs. 1, 2, and 3 indicate successive stages of the Imd pathway activation. In response to both Gram-positive cocci and fungi, Spz (Spatzle) is processed into a biologically active ligand and binds to the Toll receptor. This interaction initiates a proteolytic cascade that results in the transcription activation of genes encoding AMPs. AP-1, activator protein 1 transcription factor; Ben, Bendless (E2 ubiquitin-conjugating enzyme, an Ubc13 homolog); Cact, Cactus; Cad, Caudal; Diap2, Diap protein 2; Dif, transcription factor Dorsal-related immunity factor; Dl, transcription factor Dorsal; Dredd, Death related ced-3/Nedd2-like caspase (also known as Dcp2); Eff, Effete (E2 ubiquitin-conjugating enzyme, an Ubc5 homolog); Fadd, Fas-associated death domain; Gcn5, Gcn5 acetyltransferase (PCAF); IKK, IκB kinase complex; IKKβ, IκB kinase; Imd, Immune deficiency; JNK, c-Jun N-terminal kinase; Key, Kenny; Myd88, adaptor protein Myd88; Nub, Nubbin; Pirk, Poor Imd response upon knock-in; Pli, Pellino (a RING-domain-containing ubiquitin E3 ligase); Pll, Pelle, the serine/threonine kinase ortholog of IRAK; PGN, peptidoglycan; PGRP-LC, Peptidoglycan recognition protein LC; PGRP-LE, Peptidoglycan recognition protein LE; Rel, Relish; Tab2, Tak1-associated binding protein 2; Tak1, (TGF-β)-activating kinase 1; Tg, Transglutaminase; Trbd, Trabid; Tub, adaptor protein Tube; Uev1A, Ubiquitin-conjugating enzyme variant 1A (Ubc/E2 variant (Uev) homolog); Zfh1, Zn finger homeodomain 1. For the other proteins shown in the scheme, the symbols and the full names are identical. Arrows and bar-headed lines indicate activation and inhibition, respectively. Phosphate groups are depicted as solid black dots. Ubiquitin chains are shown as a string of white circles. Protein complexes are encircled by dashed lines. Inactive components of the pathway are shown in semi-transparent mode. Effects of mutations, depletion or overexpression of protein molecules on adult fly lifespan are color-coded according to the legend at the bottom; different simultaneous effects are shown as color gradients (for the references, see ).
